A human disease entry

## Genes
* (MC3DN1) BCS1L (BCS1 ubiquinol-cytochrome c reductase complex chaperone)
* (MC3DN2) TTC19 (tetratricopeptide repeat domain 19)
* (MC3DN3) UQCRB (ubiquinol-cytochrome c reductase binding protein)
* (MC3DN4) UQCRQ (ubiquinol-cytochrome c reductase complex III subunit VII)
* (MC3DN5) UQCRC2 (ubiquinol-cytochrome c reductase core protein 2)
* (MC3DN6) CYC1 (cytochrome c1)
* (MC3DN7) UQCC2 (ubiquinol-cytochrome c reductase complex assembly factor 2)
* (MC3DN8) LYRM7 (LYR motif containing 7)
* (MC3DN9) UQCC3 (ubiquinol-cytochrome c reductase complex assembly factor 3)
* (MC3DN10) UQCRFS1 (ubiquinol-cytochrome c reductase, Rieske iron-sulfur polypeptide 1)
* (MC3DN11) UQCRH (ubiquinol-cytochrome c reductase hinge protein)

## Pathways
* Cardiac muscle contraction (hsa04260)
* Oxidative phosphorylation (hsa00190)
* Thermogenesis (hsa04714)

## Networks
* Thermogenesis (nt06529)
* Efferocytosis (nt06535)

This disease is Mitochondrial complex III deficiency.
KEGG disease H02086
Category: Inherited metabolic disorder, Mitochondrial disease

Mitochondrial complex III deficiency (MC3DN) is a relatively rare devastating disorder that impairs energy generation, and leads to variable symptoms such as developmental regression, seizures, kidney dysfunction and frequently death. Until now, mutations in nine genes have been known to cause CIII deficiency. CYC1, UQCRB, UQCRQ, and UQCRC2 encode components of CIII itself, whereas BCS1L, TTC19, LYRM7, UQCC2, and UQCC3 produce mitochondrial assembly factors.

## Parent group
* Mitochondrial disease

## Classification
* Human diseases in ICD-11 classification > 05 Endocrine, nutritional or metabolic diseases > Metabolic disorders > Inborn errors of metabolism > 5C53  Inborn errors of energy metabolism
* Pathway-based classification of diseases > Cellular processes > nt06535  Efferocytosis
* Pathway-based classification of diseases > Cellular processes > nt06529  Thermogenesis

## Cross-references
* ICD-11: 5C53.2Y
* MeSH: C565128
* OMIM: 124000 615157 615158 615159 615160 615453 615824 615838 616111 618775 620137

## References
* Benit P et al. Respiratory-chain diseases related to complex III deficiency. Biochim Biophys Acta 1793:181-5 (2009) doi:10.1016/j.bbamcr.2008.06.004
* de Lonlay P et al. A mutant mitochondrial respiratory chain assembly protein causes complex III deficiency in patients with tubulopathy, encephalopathy and liver failure. Nat Genet 29:57-60 (2001) PMID:11528392 [MC3DN1]
* Ghezzi D et al. Mutations in TTC19 cause mitochondrial complex III deficiency and neurological impairment in humans and flies. Nat Genet 43:259-63 (2011) PMID:21278747 [MC3DN2]
* Haut S et al. A deletion in the human QP-C gene causes a complex III deficiency resulting in hypoglycaemia and lactic acidosis. Hum Genet 113:118-22 (2003) PMID:12709789 [MC3DN3]
* Barel O et al. Mitochondrial complex III deficiency associated with a homozygous mutation in UQCRQ. Am J Hum Genet 82:1211-6 (2008) PMID:18439546 [MC3DN4]
* Miyake N et al. Mitochondrial complex III deficiency caused by a homozygous UQCRC2 mutation presenting with neonatal-onset recurrent metabolic decompensation. Hum Mutat 34:446-52 (2013) PMID:23281071 [MC3DN5]
* Gaignard P et al. Mutations in CYC1, encoding cytochrome c1 subunit of respiratory chain complex III, cause insulin-responsive hyperglycemia. Am J Hum Genet 93:384-9 (2013) PMID:23910460 [MC3DN6]
* Tucker EJ et al. Mutations in the UQCC1-interacting protein, UQCC2, cause human complex III deficiency associated with perturbed cytochrome b protein expression. PLoS Genet 9:e1004034 (2013) PMID:24385928 [MC3DN7]
* Dallabona C et al. LYRM7 mutations cause a multifocal cavitating leukoencephalopathy with distinct MRI appearance. Brain 139:782-94 (2016) PMID:26912632 [MC3DN8]
* Wanschers BF et al. A mutation in the human CBP4 ortholog UQCC3 impairs complex III assembly, activity and cytochrome b stability. Hum Mol Genet 23:6356-65 (2014) PMID:25008109 [MC3DN9]
* Gusic M et al. Bi-Allelic UQCRFS1 Variants Are Associated with Mitochondrial Complex III Deficiency, Cardiomyopathy, and Alopecia Totalis. Am J Hum Genet 106:102-111 (2020) PMID:31883641 [MC3DN10]
* Vidali S et al. Characterising a homozygous two-exon deletion in UQCRH: comparing human and mouse phenotypes. EMBO Mol Med 13:e14397 (2021) PMID:34750991 [MC3DN11]
